Relations of Homo sapiens MIR218-2 in Comparative Toxicogenomics Database, through Pathway Commons
Gene-to-gene relations here were derived automatically, often by joining two papers through a shared chemical. They need not mean that one gene acts on the other.

MIR218-2 changes the state of CXCL8 [PMID 28864214]; IL6 [PMID 28864214]; RELA [PMID 28864214].
MIR218-2 controls expression of CXCL8 [PMID 28864214]; IL6 [PMID 28864214]; MUC5AC [PMID 28864214]; TNFRSF1A [PMID 28864214].
MIR218-2 is affected by chromium(6+) [PMID 35101437]; sodium arsenite [PMID 34032870, 35314868].